MNXR101521: UDPgalactose 1,2-diacylglycerol 3-beta-D-galactosyltransferase (n-C18 3)

Reaction: UDP + 1,2-Diacyl-3-beta-D-galactosyl-sn-glycerol (n-C18 3) = UDP-alpha-D-galactose + 1,2-Diacyl-sn-glycerol (dioctadec-9-12-15-trienoyl, n-C18 3)
Not balanced or not checked.
Compounds:
- UDP (MNXM1102128; chebi:58223), C9H11N2O12P2, charge -3, SMILES O=C1C=CN([C@@H]2O[C@H](COP(=O)([O-])OP(=O)([O-])[O-])[C@@H](O)[C@H]2O)C(=O)N1
- 1,2-Diacyl-3-beta-D-galactosyl-sn-glycerol (n-C18 3) (MNXM146476; biggM:mgdg183_9_12_15)
- UDP-alpha-D-galactose (MNXM1104754; chebi:66914), C15H22N2O17P2, charge -2, SMILES O=C1C=CN([C@@H]2O[C@H](COP(=O)([O-])OP(=O)([O-])O[C@H]3O[C@H](CO)[C@H](O)[C@H](O)[C@H]3O)[C@@H](O)[C@H]2O)C(=O)N1
- 1,2-Diacyl-sn-glycerol (dioctadec-9-12-15-trienoyl, n-C18 3) (MNXM147346; biggM:12dgr183_9_12_15)

The same reaction in each source database:
- BiGG MGDG183_9_12_15 (UDPgalactose 1,2-diacylglycerol 3-beta-D-galactosyltransferase (n-C18 3)): H+ + UDP C9H11N2O12P2 + 1,2-Diacyl-3-beta-D-galactosyl-sn-glycerol (n-C18 3) = UDPgalactose + 1,2-Diacyl-sn-glycerol (dioctadec-9-12-15-trienoyl, n-C18 3)
